Pathway: lipoprotein biosynthesis (diacylglyceryl transfer)
Organism: Pseudomonas fluorescens (strain Pf0-1)

Class: Protein modification

Member: Phosphatidylglycerol--prolipoprotein diacylglyceryl transferase, gene lgt (Pfl01_5374), UniProt Q3K543, EC 2.5.1.145
  L-cysteinyl-[prolipoprotein] + a 1,2-diacyl-sn-glycero-3-phospho-(1'-sn-glycerol) = an S-1,2-diacyl-sn-glyceryl-L-cysteinyl-[prolipoprotein] + sn-glycerol 1-phosphate + H(+) [RHEA:56712]
  Location: Cell inner membrane; Multi-pass membrane protein
  Function: Catalyzes the transfer of the diacylglyceryl group from phosphatidylglycerol to the sulfhydryl group of the N-terminal cysteine of a prolipoprotein, the first step in the formation of mature lipoproteins.
  Evidence for the pathway: by sequence model
